Ortholog: 3-deoxy-D-glycero-D-galacto-nononate 9-phosphatase
KEGG ortholog K21055
EC: 3.1.3.103

## Reactions catalysed
  3-Deoxy-D-glycero-D-galacto-non-2-ulopyranosonate 9-phosphate + H2O <=> 3-Deoxy-D-glycero-D-galacto-non-2-ulopyranosonate + Orthophosphate (R11440)

## Pathways
  O-Antigen nucleotide sugar biosynthesis (map00541)
  Metabolic pathways (map01100)
  Biosynthesis of nucleotide sugars (map01250)

## Modules
  CMP-KDN biosynthesis, Man-6P => CMP-KDN (M00954)

## Functional classification
  Enzymes > 3. Hydrolases > 3.1  Acting on ester bonds > 3.1.3  Phosphoric-monoester hydrolases > 3.1.3.103  3-deoxy-D-glycero-D-galacto-nonulopyranosonate 9-phosphatase

## References
  Wang L et al. Human symbiont Bacteroides thetaiotaomicron synthesizes 2-keto-3-deoxy-D-glycero-D- galacto-nononic acid (KDN). Chem Biol 15:893-7 (2008) doi:10.1016/j.chembiol.2008.08.005
